# 10-hydroxydecanoate:NAD+ 10-oxidoreductase
KEGG reaction R03886

Equation
10-Hydroxydecanoic acid + NAD+ <=> 10-Oxodecanoate + NADH + H+

Compounds
* NAD+ (C00003, C21H28N7O14P2)
* NADH (C00004, C21H29N7O14P2)
* H+ (C00080, H)
* 10-Oxodecanoate (C02217, C10H18O3)
* 10-Hydroxydecanoic acid (C02774, C10H20O3)

Substrate-product pairs
* NAD+ / NADH (RC00001)
* 10-Oxodecanoate / 10-Hydroxydecanoic acid (RC00087)

Enzymes
* omega-hydroxydecanoate dehydrogenase (EC 1.1.1.66)

Cross-references
* RHEA: 20883
